MNXR200794: reaction in the MetaNetX namespace

Reaction: reduced [NADPH--hemoprotein reductase] + O2 + (S,S)-2,5-di-(p-hydroxybenzyl)piperazine = oxidized [NADPH--hemoprotein reductase] + (1S,8R,14S)-6,9-dioxo-15,17-diazatetracyclo[12.2.2.1(3,7).1(8,12)]icosa-3(20),4,6,10,12(19)-tetraen-7-ide + 2 H2O
Not balanced or not checked.
Compounds:
- reduced [NADPH--hemoprotein reductase] (MNXM1090405; rheaG:11964)
- O2 (MNXM735438; chebi:15379), O2, charge 0, SMILES O=O
- (S,S)-2,5-di-(p-hydroxybenzyl)piperazine (MNXM748146; chebi:145882), C18H23N2O2, charge 1, SMILES OC1=CC=C(C[C@H]2C[NH2+][C@@H](CC3=CC=C(O)C=C3)CN2)C=C1
- oxidized [NADPH--hemoprotein reductase] (MNXM1090406; rheaG:11965)
- (1S,8R,14S)-6,9-dioxo-15,17-diazatetracyclo[12.2.2.1(3,7).1(8,12)]icosa-3(20),4,6,10,12(19)-tetraen-7-ide (MNXM748301; chebi:146147), C18H20N2O2, charge 0, SMILES O=C1C=CC2=C[C-]1[C@H]1C=C(C=CC1=O)C[C@H]1C[NH2+][C@H](CN1)C2
- H2O (WATER; mnx:WATER), H2O, charge 0, SMILES [H]O[H]

The same reaction in each source database:
- Rhea 62944: (S,S)-2,5-di-(p-hydroxybenzyl)piperazine + reduced [NADPH--hemoprotein reductase] + O2 = (1S,8R,14S)-6,9-dioxo-15,17-diazatetracyclo[12.2.2.1(3,7).1(8,12)]icosa-3(20),4,6,10,12(19)-tetraen-7-ide + oxidized [NADPH--hemoprotein reductase] + 2 H2O + 2 H(+)
